1-phenylethanol + NAD(+) = acetophenone + NADH + H(+)
Rhea reaction RHEA:64700

Left side:
- 1-phenylethanol: CHEBI:669; formula C8H10O, charge 0; SMILES CC(O)c1ccccc1
- NAD(+) [NAD(1−)]: CHEBI:57540; formula C21H26N7O14P2, charge -1; SMILES NC(=O)c1ccc[n+]([C@@H]2O[C@H](COP(=O)([O-])OP(=O)([O-])OC[C@H]3O[C@@H](n4cnc5c(N)ncnc54)[C@H](O)[C@@H]3O)[C@@H](O)[C@H]2O)c1
Right side:
- acetophenone: CHEBI:27632; formula C8H8O, charge 0; SMILES CC(=O)c1ccccc1
- NADH [NADH(2−)]: CHEBI:57945; formula C21H27N7O14P2, charge -2; SMILES NC(=O)C1=CN([C@@H]2O[C@H](COP(=O)([O-])OP(=O)([O-])OC[C@H]3O[C@@H](n4cnc5c(N)ncnc54)[C@H](O)[C@@H]3O)[C@@H](O)[C@H]2O)C=CC1
- H(+) [hydron]: CHEBI:15378; formula H, charge 1; SMILES [H+]
Reaction SMILES (left to right): CC(O)C1=CC=CC=C1.NC(=O)C1=CC=C[N+]([C@@H]2O[C@H](COP(=O)([O-])OP(=O)([O-])OC[C@H]3O[C@@H](N4C=NC5=C4N=CN=C5N)[C@H](O)[C@@H]3O)[C@@H](O)[C@H]2O)=C1>>CC(=O)C1=CC=CC=C1.NC(=O)C1=CN([C@@H]2O[C@H](COP(=O)([O-])OP(=O)([O-])OC[C@H]3O[C@@H](N4C=NC5=C4N=CN=C5N)[C@H](O)[C@@H]3O)[C@@H](O)[C@H]2O)C=CC1.[H+]
Status: approved, chemically balanced.
Gene Ontology function: GO:0004022 alcohol dehydrogenase (NAD+) activity
Specific form of: a secondary alcohol + NAD(+) = a ketone + NADH + H(+) (RHEA:10740)

Literature: PMID:9660191
